MNXR153211: Cardiolipin synthase (n-C16:0)

Reaction: 2 H(+) + Cardiolipin (tetrahexadecanoyl, n-C16:0) + glycerol = 2 dipalmitoyl phosphatidylglycerol
Mass and charge balanced.

The same reaction in each source database:
- BiGG CLPNS160 (Cardiolipin synthase (n-C16:0)): Glycerol + Cardiolipin (tetrahexadecanoyl, n-C16:0) = 2 Phosphatidylglycerol (dihexadecanoyl, n-C16:0)
- BiGG CLPNS160pp (Cardiolipin synthase (periplasmic, n-C16:0)): Cardiolipin (tetrahexadecanoyl, n-C16:0) + Glycerol = 2 Phosphatidylglycerol (dihexadecanoyl, n-C16:0)
- VMH CLPNS160: 2 Phosphatidylglycerol (dihexadecanoyl, n-C16:0) => Glycerol + cardiolipin (tetrahexadecanoyl, n-C16:0)
